Tnfrsf13b (MGI:MGI:1889411)
GO-CAM causal activity model. Organism: Mus musculus.

Annotated activities:
- Tnfrsf13b acts causally upstream of or within B cell homeostasis (acts on population of long lived plasma cell) [PMID 14707116]
- Tnfrsf13b acts causally upstream of or within hematopoietic progenitor cell differentiation [PMID 24029230]
- Tnfrsf13b acts causally upstream of or within B cell homeostasis [PMID 15240667]
- Tnfrsf13b acts causally upstream of or within negative regulation of B cell proliferation [PMID 15240667]
Other statements:
- Tnfrsf13b (located in external side of plasma membrane (part of B cell)) [PMID 15240667]
- Tnfrsf13b (located in plasma membrane) [PMID 10920230]